Pathway figure: Simplified model of the leptin signaling pathway
Paper: Pediatric Obesity: Etiology and Treatment. Melissa K. Crocker, et al. Pediatr Clin North Am. ;58(5):1217-xi. PMC3260452, Figure 2
Text mining of the figure suggests these Homo sapiens genes: NPY, AGRP, BDNF, TRH, MC4R, MC3R, PC

Caption: A simplified model of the leptin signaling pathway. Central insulin can bind to the same neurons as leptin and is an anorexigenic signal. The ligands leptin, POMC, CART, and BDNF, the receptors for leptin, melanocortins, and BDNF, and the enzyme PC1 have been found to have function-altering mutations associated with obesity in children. Mutations in the ligands and receptors for NPY, AGRP, CPE, and MCH have been found to cause excessive weight gain when mutated in rodents, but have not been as convincingly shown to be associated with human obesity. OB-Rb, the signal-transducing form of the leptin receptor; NPY, neuropeptide Y; AGRP, agouti-related protein; POMC, pro-opiomelanocortin; CART, cocaine-amphetamine related transcript; PC 1, prohormone convertase 1; CPE, carboxypeptidase E; MSH, melanocyte stimulating hormone; NPYR, neuropeptide Y receptor; MC3R, melanocortin 3 receptor; MC4R, melanocortin 4 receptor; TRH, thyrotropin-releasing hormone; MCH, melanin concentrating hormone, GABA, gamma amino butyric acid; BDNF, brain-derived neurotrophic factor.
